González-Domenech2012_MetabolicNetwork_iCG230 (BioModels MODEL1110130001): Putative Transporters
Organism: Blattabacterium cuenoti
1 reaction.

- L-Alanine_C3H7NO2 [extraorganism] + H+_H [extraorganism] <=> L-Alanine_C3H7NO2 [cytosol] + H+_H [cytosol]. L-alanine reversible transport via proton symport, no gene assigned.